Drug group: Umbralisib
KEGG drug group DG02988

Class
- Antineoplastic
- DG03139  PI3K inhibitor

Members
- D11322  Umbralisib (USAN/INN)
- D11323  Umbralisib tosylate (USAN)

Comment
- ATC code: L01EX25
